Organism: Xylella fastidiosa (strain M23)

Member: Phosphatidylglycerol--prolipoprotein diacylglyceryl transferase, gene lgt (XfasM23_1450), UniProt B2I6F1, EC 2.5.1.145
  L-cysteinyl-[prolipoprotein] + a 1,2-diacyl-sn-glycero-3-phospho-(1'-sn-glycerol) = an S-1,2-diacyl-sn-glyceryl-L-cysteinyl-[prolipoprotein] + sn-glycerol 1-phosphate + H(+) [RHEA:56712]
  Location: Cell inner membrane; Multi-pass membrane protein
  Evidence for the pathway: by sequence model

Pathway: lipoprotein biosynthesis (diacylglyceryl transfer) (protein modification) in Xylella fastidiosa (strain M23).
